Cobalamin regulon
Desulfovibrio magneticus RS-1, RegPrecise 3

Biological process: Cobalamin biosynthesis
Effector: Adenosylcobalamin
Regulator family: RF00174
Regulog: Cobalamin - Desulfovibrionales
Regulator type: RNA regulatory element
Size: 7 genes in 2 operons
Method: comparative genomics reconstruction; positions are relative to the first gene's start codon

Regulated operons:
- nrdD-nrdG. Element: AAGAGGGAATCCGGT... at -388 (score 79.5). Genes: nrdD (DMR_44320): Ribonucleotide reductase of class III (anaerobic), large subunit (EC 1.17.4.2); nrdG (DMR_44330): Ribonucleotide reductase of class III (anaerobic), activating protein (EC 1.97.1.4).
- cbiK-btuC-btuD-btuF-cbiL. Element: CTCCCCGGAAATCGA... at -291 (score 83.9). Genes: cbiK (DMR_15530): Sirohydrochlorin cobaltochelatase CbiK (EC 4.99.1.3); btuC (DMR_15520): Vitamin B12 ABC transporter, permease component BtuC; btuD (DMR_15510): Vitamin B12 ABC transporter, ATPase component BtuD; btuF (DMR_15500): Vitamin B12 ABC transporter, B12-binding component BtuF; cbiL (DMR_15490): Cobalt-precorrin-2 C20-methyltransferase (EC 2.1.1.130).
